SATL1 (Homo sapiens): relations recorded in Comparative Toxicogenomics Database

SATL1 is affected by benzo[a]pyrene [PMID 27901495]; propanal [PMID 26079696]; valproic acid [PMID 29154799].